Pathway: tricarboxylic acid cycle
Organism: Paramagnetospirillum magneticum (strain ATCC 700264 / AMB-1) (Magnetospirillum magneticum)

Class: Carbohydrate metabolism

Sub-pathway: succinate from succinyl-CoA (ligase route)
Step 1 of 1: Succinate--CoA ligase [ADP-forming] subunit beta, gene sucC (amb3958), UniProt Q2W063, EC 6.2.1.5
  succinyl-CoA + ADP + phosphate => succinate + ATP + CoA [RHEA:17661]
  succinyl-CoA + GDP + phosphate => GTP + succinate + CoA [RHEA:22120]
  Cofactors: Mg(2+)
  Evidence for the pathway: by sequence model
